Methyl salicylate (cpd09077) in ModelSEED biochemistry

formula C8H8O3, charge 0, mass 152.0; SMILES COC(=O)c1ccccc1O; InChIKey OSWPMRLSEDHDFF-UHFFFAOYSA-N

Synonyms: 1-O-methylsalicylate; 2-(Methoxycarbonyl)phenol; 2-Carbomethoxyphenol; 2-Hydroxybenzoic acid methyl ester; Betula oil; Gaultheria oil; MeSA; Methyl 2-hydroxybenzoate

KEGG C12305; MetaCyc CPD-6442; ChEBI 31832

Formed in:
- S-Adenosyl-L-methionine + SALC <=> S-Adenosyl-homocysteine + Methyl salicylate (rxn24199, EC 2.1.1.274)
- Methyl salicylate [inside] <=> Methyl salicylate [outside] (rxn33676)
Consumed in:
- H2O + Methyl salicylate <=> H+ + Methanol + SALC (rxn27089, EC 3.1.1.1)
- UDP-glucose + Methyl salicylate => UDP + H+ + methylsalicylate-2-O-beta-D-glucoside (rxn58996)